SynGO synapse annotation of Zdhhc17
Organism: Mus musculus
Type: Gene Ontology causal activity model
Rationale: The HIP14-/- mouse has a loss of synapses in striatum (Figure 2) and the hippocampus (Figure 3). In addition figures 2B,C,G (presynaptic) and H (postsynaptic) suggest disruption of synaptic function. Figure 4E and 4F show structural changes and a loss of plasticity relative to wt control. The data is consistent with lipidation of synaptic constituents effecting targeting. Both pre and post are impacted. And the failure to lipidate constituents impacts synaptic structure (synapses disappear in an ill-defined way). Experimental description: Experiments were conducted on the same Hip14-/- mouse line that was previously characterized (PMID21775500)
Gene products: Zdhhc17

Annotated activities:
1. activity of Zdhhc17 [field potential recording, knockout, patch-clamp recording: PMID 24277827]
   part of: regulation of modification of synapse structure, modulating synaptic transmission (occurs in perforant pathway to dendrate granule cell synapse) [PMID 24277827]

2. activity of Zdhhc17 [field potential recording, knockout, patch-clamp recording: PMID 24277827]
   part of: regulation of modification of synapse structure, modulating synaptic transmission (occurs in glutamatergic synapse (part of striatum)) [PMID 24277827]